TRAPPC2L: innate immunity interactions
Curated in InnateDB. Organism: Homo sapiens.

APP interacts with TRAPPC2L (physical association). protein array, PMID 21832049